glutathione---CoA-glutathione transhydrogenase
EC 1.8.4.3
Class: Oxidoreductases > Acting on a sulfur group of donors > With a disulfide as acceptor
Systematic name: CoA:glutathione-disulfide oxidoreductase
Also called: glutathione-coenzyme A glutathione disulfide transhydrogenase; glutathione-coenzyme A glutathione disulfide transhydrogenase; glutathione coenzyme A-glutathione transhydrogenase; glutathione:coenzyme A-glutathione transhydrogenase; coenzyme A:oxidized-glutathione oxidoreductase; coenzyme A:glutathione-disulfide oxidoreductase

## Reaction
CoA + glutathione disulfide = CoA-glutathione + glutathione

## Reactions in KEGG
L-Cystine + Sulfate <=> S-Sulfo-L-cysteine + L-Cysteine (R02409)
S-Glutathionyl-L-cysteine + Sulfate <=> S-Sulfo-L-cysteine + Glutathione (R04860)
CoA + Glutathione disulfide <=> CoA-glutathione + Glutathione (R01111)

## Substrates
CoA; glutathione disulfide

## Products
CoA-glutathione; glutathione

## Pathways
Cysteine and methionine metabolism (map00270)
Glutathione metabolism (map00480)
Metabolic pathways (map01100)

## History
EC 1.8.4.3 created 1972

## References
Chang SH and Wilken DR. Participation of the unsymmetrical disulfide of coenzyme A and glutathione in an enzymatic sulfhydryl-disulfide interchange. I. Partial purification and properties of the bovine kidney enzyme. J Biol Chem 241:4251-60 (1966) PMID:5924646
